# CDKL
Organism: Homo sapiens
Source: kinase.com, family

Members (5):
1. CDKL1, CDKL2, CDKL3, CDKL4, CDKL5